EC 3.1.4.11: phosphoinositide phospholipase C (BRENDA) (part 1 of 8)
Reaction: 1-phosphatidyl-1D-myo-inositol 4,5-bisphosphate + H2O = 1D-myo-inositol 1,4,5-trisphosphate + diacylglycerol
Class: Hydrolases > Acting on ester bonds > Phosphoric-diester hydrolases
Synonyms: More, phosphodiesterase, phosphodiesterase, triphosphoinositide, triphosphoinositide phosphodiesterase, phosphoinositidase C, PIC, PtdIns(4,5)P2-directed phospholipase C, phosphatidylinositol-4,5-bisphosphate phosphodiesterase, PIP2 PDE, PLC, PIP2 phosphodiesterase, PIPLC, polyphosphoinositide phospholipase C, phospholipase C, phosphatidylinositol 4,5-bisphosphate phosphodiesterase, phosphatidylinositol-4,5-bisphosphate phospholipase C, phosphotidylinositol 4,5-bisphosphate-specific phospholipase C, monophosphatidylinositol phosphodiesterase, phosphatidylinositol phospholipase C, phosphatidylinositol phosphodiesterase, phosphatidylinositol-specific phospholipase C, No receptor potential A protein, PLC-148, PLC-154, PLC-85, GPI-PLC, PI-PLC, 1-phosphatidylinositol-4,5-bisphosphate phosphodiesterase, 1-phosphatidyl-D-myo-inositol 4,5-bisphosphate inositoltrisphosphohydrolase, GPI-specific phospholipase C, 1-phosphatidyl-D-myo-inositol-4,5-bisphosphate inositoltrisphosphohydrolase, DsPLC2, TcPI-PLC, NorpA, PLC-21, PL-C, Plc1p, PLCeta2, PLCdeta1, PLC-beta2, phospholipase C-gamma2, PLCgamma2, PLC-beta1b, PLCbeta1, PLCgamma1, phospholipase C-eta1a, hPLC-eta, suPLCbeta, PIP(2)-specific-phospholipase, PIP2-PLC, phosphatidylinositol-specific phospholipase C1, phosphatidylinositol-specific phospholipase C2, phospholipase C-delta1, TgPI-PLC, PLC-zeta, PLC-delta1, phospholipase C-eta1b, PLC-eta1, PLC-eta2, phospholipase C-beta1, phospholipase C-beta3, PLC-gamma2, PI-PLC-ß1, PI-PLC-beta1, mPLC-eta, phosphoinositide-specific phospholipase, phospholipase Cepsilon, PLCepsilon, phospholipase C-epsilon, PLC-epsilon, PLC-gamma1, phosphoinositide-specific phospholipase-Cgamma, PLCgamma, phospholipase C epsilon, phosphoinositide-specific phospholipase C, Vr-PLC3 protein, phospholipase C-eta1c, PLC beta1b, PI-PLC beta 1, PLCdelta1, PLC-deltasu, phospholipase C beta3, phospholipase C beta1, PLC beta1, PI-specific phospholipase C, PsPLC, phosphatidylinositol-4,5-bisphosphate-specific phospholipase C, PIP2-specific phospholipase C, phospholipase C-beta 2, phosphoinositide-specific phospholipase C-zeta, PI-PLC beta1, PI-PLC beta3, PI-PLC beta4, phosphoinositide phospholipase C, phospholipase C-beta-1, PLC-beta-1, PLC-I, 1-phosphatidylinositol-4,5-bisphosphate phosphodiesterase beta-1, PI-PLC delta3, PI-PLC gamma1, PI-PLC delta1, PI-PLC delta4, PI-PLC epsilon, phospholipase C-eta, AtPLC4, PLC-delta-1, phospholipase C-delta-1, GDE2, GDPD5, PLC2, PLC1, PLC-gamma, PtdIns(4,5)P2-PLC, phospholipase C-beta2, phosphatidylinositol-specific phospholipase C-beta, phosphatidylinosite-specific phospholipase C, PLC epsilon, PLC epsilon1a, PLC epsilon1b, phosphatidylinositide-specific phospholipase C, Vr-PLC1, Vr-PLC2, Vr-PLC3, PIP2-phospholipase C, phosphatidylinositol 4,5 bisphosphate-phospholipase C, AtPLC2, AtPLC3, AtPLC5, AtPLC6, AtPLC7, AtPLC8, AtPLC9, AtPLC1, phospholipase Cgamma2, phospholipase Cbeta1, phospholipase C-gamma1, PLC-beta, PLC-delta, PLC-eta, PLC beta3, PLC gamma1, PLC delta1, phospholipase C 1, ZmPLC1, phospholipase Cgamma1, phosphatidylinositol specific phospholipase C, phosphatidylinositol-specific phospholipase, plcA, cyclic phosphodiesterase, PI-PLCbeta, phosphatidylinositol -phospholipase C, phosphoinositide-phospholipase C beta1, PI-PLCbeta1, phosphoinositide-phospholipase C, PI-PLCbeta4, PI-PLCgamma1, calcium-ion-dependent phosphatidylinositol phosphodiesterase, Ca2 +-dependent phosphatidylinositol phosphodiesterase, phosphatidylinositol-phosphodiesterase, monophosphatidylinositol inositolphosphohydrolase, phospholipase C-like phosphodiesterase, PLC-II, phosphatidylinositol-specific phospholipases C, low molecular weight PI-PLC, PI-PLCm, PI-PLCc, endogenous phospholipase C, phosphatidylinositol-specific phospholipase-C, PLC3, PLC4, PLC5, PLC6, myocardial phospholipase C, PtdIns phosphodiesterase, phosphoinositide-specific phospholipase C beta1, PI-PLC1, phosphoinositide-specific phospholipases C, inositol phosphosphingolipid-phospholipase C, Isc1, IPC-PLC, pleckstrin homology-phospholipase C-delta1, PH-PLCdelta1, phosphoinositide specific phospholipase C, PI-PLC gamma2, glycosylphosphatidylinositol phospholipase C, PLCbeta3, PLCbeta4, PLCdelta3, PLCdelta4, PLCeta1, PI-PLCgamma, PI-PLCdelta1, PI-PLCdelta3, PI-PLCepsilon, PI-PLCzeta, PI-PLCeta, PI-PLCbeta2, PI-PLCbeta3, PLCbeta2, glycerophosphodiester phosphodiesterase domain-containing 5b, phosphoinositide-specific phospholipase C 4, phosphoinositide-specific phospholipase C2, glycerophosphodiester phosphodiesterase domain-containing 5a, phospholipase C zeta, PLC zeta, phosphatidylinositol-phospholipase C
KEGG pathways: Inositol phosphate metabolism
MetaCyc pathways: 2-arachidonoylglycerol biosynthesis; D-myo-inositol (1,4,5)-trisphosphate biosynthesis; D-myo-inositol-5-phosphate metabolism; phosphatidate metabolism, as a signaling molecule; phospholipases

Akhtar, R.A.; Abdel-Latif, A.A. Studies on the properties of triphosphoinositide phosphomonoesterase and phosphodiesterase of rabbit iris smooth muscle (1978), Biochim. Biophys. Acta, 527, 159-170.
Organisms: Oryctolagus cuniculus
Substrates and products: phosphatidylinositol + H2O -> ? (no activity); phosphatidylinositol 4,5-bisphosphate + H2O -> D-myo-inositol 1,4,5-trisphosphate + diacylglycerol
Metals and ions: Ca2+ (at 0.01 mM 20% stimulation, at 0.1 mM 32% stimulation)
Inhibitors (-): EDTA (1 mM, 52% inhibition); MgCl2 (0.1-1 mM, 20% inhibition); PCMB; reduced glutathione
Localisation: microsome
Source tissue: iris smooth muscle
pH optimum: 7.4-8.4
Temperature optimum: 37 °C
Temperature range: 37-60 °C (37°C: optimal temperature, 60°C: 27% of maximal activity)

Melin, P.M.; Sommarin, M.; Sandelius A.S.; Jergil, B. Identification of Ca2+-stimulated polyphosphoinositide phospholipase C in isolated plant plasma membranes (1987), FEBS Lett., 223, 87-91.
Organisms: Triticum aestivum
Natural substrates and products: the enzyme may participate in signal transduction over the plant plasma membrane
Substrates and products: phosphatidylinositol 4,5-bisphosphate + H2O -> D-myo-inositol 1,4,5-trisphosphate + diacylglycerol; phosphatidylinositol 4-phosphate -> ?
Metals and ions: Ca2+ (activates, maximal activity at 0.01 mM); Mg2+ (can partially replace Ca2+ in activation, 15% of the activity with Ca2+ at 0.01 mM)
Inhibitors (-): Ca2+ (above 0.01 mM)
Localisation: plasma membrane (enzyme activity is lower in plasma membranes isolated from light-grown shoots than from dark-grown ones)
Source tissue: root (of seedlings); seedling; shoot (of seedlings)
pH optimum: 5.5-6 (hydrolysis of phosphatidylinositol 4,5-bisphosphate, membrane-bound enzyme)

Banno, Y.; Nozawa, Y. Characterization of partially purified phospholipase C from human platelet membranes (1987), Biochem. J., 248, 95-101.
Organisms: Homo sapiens
Natural substrates and products: plays a critical role in signal transduction in the receptor-activated human platelets
Substrates and products: phosphatidylinositol + H2O -> ?; phosphatidylinositol 4,5-bisphosphate + H2O -> D-myo-inositol 1,4,5-trisphosphate + diacylglycerol (preferentially hydrolyzed)
Metals and ions: Ca2+ (required, maximal hydrolysis of phosphatidylinositol 4,5-diphosphate at 0.004 mM, maximal hydrolysis of phosphatidylinositol at 0.5 mM)
Specific activity: 0.5784 µmol/min/mg
Localisation: cytosol; membrane
Source tissue: platelet
Molecular weight: 110000 Da (gel filtration)
pH optimum: 6.5 (hydrolysis of phosphatidylinositol 4,5-bisphosphate, in presence of sodium deoxycholate, enzyme from plasma membrane); 7.3 (hydrolysis of phosphatidylinositol 4,5-bisphosphate, in presence of sodium deoxycholate, enzyme from cytoplasm)
Purification: enzyme from platelet membrane

Divecha, N.; Rhee, S.G.; Letcher, A.J.; Irvine, R.F. Phosphoinositide signalling enzymes in rat liver nuclei: phosphoinoeitidase C isoform beta1 is specifically, but not predominantly located in the nucleus (1993), Biochem. J., 289, 617-620.
Organisms: Rattus norvegicus
Substrates and products: phosphatidylinositol 4,5-bisphosphate + H2O -> D-myo-inositol 1,4,5-trisphosphate + diacylglycerol
Localisation: cytosol (majority of activity of isoenzyme beta1); nucleus (5% of the beta1-isoenzyme activity, no gamma isoenzyme or delta isoenzyme found)
Source tissue: liver

Brearly, C.A.; Parmar, P.N.; Hanke, D.E. Metabolic evidence for PtdIns(4,5)P2-directed phospholipase C in permeabilized plant protoplasts (1997), Biochem. J., 324, 123-131.
Organisms: Commelina communis
Substrates and products: phosphatidylinositol 4,5-bisphosphate + H2O -> D-myo-inositol 1,4,5-trisphosphate + diacylglycerol
Localisation: protoplast
Source tissue: leaf

Lundberg, G.A.; Newell, P.C. Membrane-associated phosphoinositidase C activity in Dictyostelium discoideum (1990), FEBS Lett., 270, 181-183.
Organisms: Dictyostelium discoideum
Substrates and products: phosphatidylinositol 4,5-bisphosphate + H2O -> D-myo-inositol 1,4,5-trisphosphate + diacylglycerol
Metals and ions: Ca2+ (stimulates, maximal activity at 0.1 mM)
Localisation: membrane (associated with)
pH optimum: 6.5-7
pH range: 6-7.5 (about 75% of maximal activity at pH 6.0 and 7.5)

Wang, P.; Toyoshima, S.; Osawa, T. Partial purification and characterization of membrane-bound and cytosolic phosphatidylinositol-specific phospholipases C from murine thymocytes (1986), J. Biochem., 100, 1015-1022.
Organisms: Mus musculus
Substrates and products: phosphatidylinositol + H2O -> ? (at neutral pH and low Ca2+ concentration the membrane bound enzyme hydrolyzes phosphatidylinositol 4,5-diphosphate in preference to phosphatidylinositol); phosphatidylinositol 4,5-bisphosphate + H2O -> D-myo-inositol 1,4,5-trisphosphate + diacylglycerol (membrane-bound enzyme hydrolyzes phosphatidylinositol 4,5-diphosphate in preference to phosphatidylinositol)
Activators (+): arachidonic acid (enhances hyrolysis of phosphatidylinositol 4,5-diphosphate, membrane bound enzyme and cytosolic enzyme); diacylglycerol (enhances hyrolysis of phosphatidylinositol 4,5-diphosphate, membrane bound enzyme and cytosolic enzyme); phosphatidic acid (enhances hyrolysis of phosphatidylinositol 4,5-diphosphate, membrane bound enzyme and cytosolic enzyme); phosphatidylcholine (enhances hyrolysis of phosphatidylinositol 4,5-diphosphate, membrane bound enzyme); phosphatidylethanolamine (enhances hyrolysis of phosphatidylinositol 4,5-diphosphate, membrane bound enzyme and cytosolic enzyme); phosphatidylserine (enhances hyrolysis of phosphatidylinositol 4,5-diphosphate, membrane bound enzyme)
Specific activity: 0.114 µmol/min/mg (membrane-bound enzyme); 0.235 µmol/min/mg (cytosolic enzyme)
Localisation: cytosol; membrane (bound to); microsome
Source tissue: thymocyte
Molecular weight: 68000-70000 Da (membrane-bound enzyme, in presence of sodium cholate, gel filtration); 71000-72000 Da (cytosolic enzyme, in presence of sodium deoxycholate, gel filtration)
pH optimum: 6 (hydrolysis of phosphatidylinositol, membrane bound enzyme and cytosolic enzyme); 7.5 (hyrolysis of phosphatidylinositol 4,5-diphosphate, membrane bound enzyme and cytosolic enzyme)
Purification: partial

Sasaguri, T.; Hirata, M.; Kuriyama, H. Dependence on Ca2+ of the activities of phosphatidylinositol 4,5-bisphosphate phosphodiesterase and inositol 1,4,5-trisphosphate phosphatase in smooth muscles of the porcine coronary artery (1985), Biochem. J., 231, 497-503.
Organisms: Sus scrofa
Substrates and products: phosphatidylinositol 4,5-bisphosphate + H2O -> D-myo-inositol 1,4,5-trisphosphate + diacylglycerol
Inhibitors (-): MgCl2 (1 mM MgCl2, in presence of free Ca2+)
Localisation: cytosol
Source tissue: heart (coronary artery smooth muscle)

Irvine, R.F.; Letcher, A.J.; Dawson, R.M.C. Phosphatidylinositol-4,5-bisphosphate phosphodiesterase and phosphomonoesterase activities of rat brain. Some properties and possible control mechanisms (1984), Biochem. J., 218, 177-185.
Organisms: Rattus norvegicus
Natural substrates and products: perturbation in a membrane in vivo equivalent to a non-bilayer configuration is sufficient to induce phosphodiesterase-catalyzed phosphatidylinositol 4,5-diphosphate breakdown
Substrates and products: phosphatidylinositol 4,5-bisphosphate + H2O -> D-myo-inositol 1,4,5-trisphosphate + diacylglycerol
Metals and ions: Ca2+ (dependent on, maximal activity at 100 nM)
Inhibitors (-): Ca2+ (above 0.1 mM)
Source tissue: brain; hepatoma cell (rapidly growing hepatoma 3924A); liver
pH optimum: 5-5.5
pH range: 4.5-7.5 (pH 4.5: about 25% of maximal activity, pH 7.5: about 55% of maximal activity, hydrolysis of phosphatidylinositol 4,5-diphosphate)

Yang, H.; Shen, F.; Herenyiova, M.; Weber, G. Phospholipase C (EC 3.1.4.11): A malignancy linked signal transduction enzyme (1998), Anticancer Res., 18, 1399-1404.
Organisms: Rattus norvegicus
Natural substrates and products: transformation-linked and progression-linked signal transduction enzyme
Substrates and products: phosphatidylinositol 4,5-bisphosphate + H2O -> D-myo-inositol 1,4,5-trisphosphate + diacylglycerol
Source tissue: bone marrow; brain; heart; lung; renal cortex; spleen; testis; thymus

Downes, C.P.; Michell, R.H. The polyphosphoinositide phosphodiesterase of erythrocyte membranes (1981), Biochem. J., 198, 133-140.
Organisms: Homo sapiens, Oryctolagus cuniculus, Rattus norvegicus
Substrates and products: phosphatidylinositol 4,5-bisphosphate + H2O -> D-myo-inositol 1,4,5-trisphosphate + diacylglycerol (enzyme attacks phosphatidylinositol 4,5-diphosphate and phosphatidylinositol 4-phosphate with equal facility) [Homo sapiens, Rattus norvegicus, Oryctolagus cuniculus]; phosphatidylinositol 4-phosphate -> ? (enzyme attacks phosphatidylinositol 4,5-diphosphate and phosphatidylinositol 4-phosphate with equal facility) [Homo sapiens, Rattus norvegicus, Oryctolagus cuniculus]
Metals and ions: Ca2+ (activates) [Homo sapiens, Rattus norvegicus, Oryctolagus cuniculus]
Inhibitors (-): neomycin [Homo sapiens, Oryctolagus cuniculus, Rattus norvegicus]
Localisation: membrane [Homo sapiens, Rattus norvegicus]
Source tissue: erythrocyte [Rattus norvegicus, Oryctolagus cuniculus]
pH optimum: 6.8 (hydrolysis of phosphatidylinositol 4,5-diphosphate) [Homo sapiens]
pH range: 5.7-8 (pH 5.7: about 70% of maximal activity, pH 8.0: about 50% of maximal activity) [Homo sapiens]

Palmer, F.B.St.C. Triphosphoinositide phosphodiesterase in a protozoan - Crithidia fasciculata (1973), Biochim. Biophys. Acta, 326, 194-200.
Organisms: Crithidia fasciculata
Substrates and products: phosphatidylinositol 4,5-bisphosphate + H2O -> D-myo-inositol 1,4,5-trisphosphate + diacylglycerol
Metals and ions: Ca2+ (required); K+ (stimulates)
Activators (+): cetyltrimethylammonium bromide (stimulates); diethyl ether (stimulates)
Inhibitors (-): anionic amphipathic substances; Cys; EDTA (complete inhibition at 1 mM); EGTA; Hg2+; iodoacetamide (1.0 mM, 16% inhibition); Phenylmercuriacetate; reduced glutathione
pH optimum: 7-7.2
pH range: 6.4-7.8 (pH 6.4: about 55% of maximal activity, pH 7.8: about 20% of maximal activity)

Tomes, C.N.; McMaster, C.R.; Saling, P.M. Activation of mouse sperm phosphatidylinositol-4,5-bisphosphate-phospholipase C by zona pellucida is modulated by tyrosine phosphorylation (1996), Mol. Reprod. Dev., 43, 196-204.
Organisms: Mus musculus
Natural substrates and products: the activation of the gamma1 isoenzyme is a biologically important event in zona pellucida-stimulated inositol phospholipid metabolism with a potential role in signal transduction leading to acrosomal exocytosis
Substrates and products: phosphatidylinositol 4,5-bisphosphate + H2O -> D-myo-inositol 1,4,5-trisphosphate + diacylglycerol
Source tissue: semen (the gamma1 isoenzyme is restricted to the sperm head)

Thompson, W.; Dawson, R.M.C. The triphosphoinositide phosphodiesterase of brain tissue (1964), Biochem. J., 91, 237-243.
Organisms: Bos taurus
Substrates and products: phosphatidylinositol 4,5-bisphosphate + H2O -> D-myo-inositol 1,4,5-trisphosphate + diacylglycerol
Metals and ions: Ca2+ (activates); Mg2+ (activates); no absolute requirement; NaCl (marked activation in presence of lecithin or phosphatidylethanolamine)
Activators (+): histone (activates); protamine (activates)
Inhibitors (-): CuCl2 (0.1 mM, 53% inhibition); Cys (5 mM, 58% inhibition); diethyl ether (25% v/v, 22% inhibition); EDTA; Hg2+ (0.1 mM, 90% inhibition); NEM (5 mM, 34% inhibition); PCMB (0.5 mM, 78% inhibition); Phenylmercuriacetate (0.1 mM, 85% inhibition); reduced glutathione (6.8 mM, 35% inhibition)
Source tissue: brain

Maraldi, N.M.; Zini, N.; Santi, S.; Bavelloni, A.; Valmori, A.; Marmiroli, S.; Ognibene, A. Phosphoinositidase C isozymes in SaOS-2 cells: immunocytochemical detection in nuclear and cytoplasmic compartments (1993), Biol. Cell., 79, 243-250.
Organisms: Homo sapiens
Substrates and products: phosphatidylinositol 4,5-bisphosphate + H2O -> D-myo-inositol 1,4,5-trisphosphate + diacylglycerol; phosphatidylinositol 4-phosphate -> ? (phosphatidylinositol 4,5-bisphosphate is a better substrate)
Localisation: cytoplasm (isoenzyme PIC gamma1, no activity of isoenzyme PIC beta1); nucleus (isoenzyme PIC beta1, and PIC gamma1)
Source tissue: SAOS-2 cell

Mazzoni, M.; Bertagnolo, V.; Neri, L.M.; Carini, C.; Marchisio, M.; Milani, D.; Manzoli, F.A.; Capitani, S. Discrete subcellular localization of phosphoinositidase C beta, gamma and delta in PC12 rat pheochromocytoma cells (1992), Biochem. Biophys. Res. Commun., 187, 114-120.
Organisms: Rattus norvegicus
Natural substrates and products: the inositol lipid breakdown is controlled by different phosphoinositidase C isoenzymes in various cell compartments
Substrates and products: phosphatidylinositol + H2O -> ?; phosphatidylinositol 4,5-bisphosphate + H2O -> D-myo-inositol 1,4,5-trisphosphate + diacylglycerol; phosphatidylinositol 4-phosphate -> ?
Metals and ions: Ca2+ (maximally active with Ca2+ concentrations ranging from endogenous levels to 1 mM for the substrates phosphatidylinositol 4,5-bisphosphate and phosphatidylinositol 4-phosphate)
Localisation: cytoplasm (phosphoinositidase C delta is restricted to the cytopasm); nucleus (phosphoinositidase C beta is exclusively localized in the nucleus)
Source tissue: PC-12 cell
pH optimum: 7

Marker, A.J.; Galloway, E.; Palmer, S.; Nakamura, T.; Gould, G.W.; MacSween, R.N.M.; Bushfield, M. Role of the adenylate cyclase, phosphoinositidase C and receptor tyrosyl kinase systems in the control of hepatocyte proliferation by hepatocyte growth factor (1992), Biochem. Pharmacol., 44, 1037-1043.
Organisms: Rattus norvegicus
Natural substrates and products: hepatocyte growth factor can activate phosphoinositidase C in rat hepatocytes
Substrates and products: phosphatidylinositol 4,5-bisphosphate + H2O -> D-myo-inositol 1,4,5-trisphosphate + diacylglycerol
Source tissue: hepatocyte

Gehm, B.D.; Pinke, R.M.; Laquerre, S.; Chafouleas, J.G.; Schultz, D.A.; Pepperl, D.J.; McConnell, D.G. Activation of bovine rod outer segment phosphatidylinositol-4,5-bisphosphate phospholipase C by calmodulin antagonists does not depend on calmodulin (1991), Biochemistry, 30, 11302-11306.
Organisms: Bos taurus
Substrates and products: phosphatidylinositol 4,5-bisphosphate + H2O -> D-myo-inositol 1,4,5-trisphosphate + diacylglycerol
Activators (+): (2-{4-methoxy-3,5-bis-[2-methoxy-5-(2-methylamino-ethyl)-benzyl]-phenyl}-ethyl)-methyl amine (compound 48/80 i.e. (2-{4-methoxy-3,5-bis-[2-methoxy-5-(2-methylamino-ethyl)-benzyl]-phenyl}-ethyl)-methyl amine, CAS REG. NO.: 94724-12-6, the calmodulin antagonists activate at least one form of the rod outer segment enzyme by a calmodulin-independent mechanism); Calmidazolium (the calmodulin antagonists activate at least one form of the rod outer segment enzyme by a calmodulin-independent mechanism); Calmodulin antagonists (activate at least one form of the rod outer segment enzyme by a calmodulin-independent mechanism); Melittin (the calmodulin antagonists activate at least one form of the rod outer segment enzyme by a calmodulin-independent mechanism); N-(4-aminobutyl)-5-chloro-1-naphthalenesulfonamide (the calmodulin antagonists activate at least one form of the rod outer segment enzyme by a calmodulin-independent mechanism); N-(6-Aminohexyl)-5-chloro-1-naphthalenesulfonamide (the calmodulin antagonists activate at least one form of the rod outer segment enzyme by a calmodulin-independent mechanism); Trifluoperazine (the calmodulin antagonists activate at least one form of the rod outer segment enzyme by a calmodulin-independent mechanism)
Localisation: photoreceptor outer segment (rod outer segment)

Blank, J.L.; Foster, K.A.; Hawthorne, J.N. Purification, properties, and phosphorylation by protein kinase C of two phosphoinositidase C isoenzymes from rat brain (1991), J. Neurochem., 57, 15-21.
Organisms: Rattus norvegicus
Substrates and products: phosphatidylinositol + H2O -> ? (phosphatidylinositol 4,5-bisphosphate is a better substrate); phosphatidylinositol 4,5-bisphosphate + H2O -> D-myo-inositol 1,4,5-trisphosphate + diacylglycerol (product: isoenzyme PLC beta1 produces 21% inositol 1:2,4,5 cyclic trisphosphate at pH 5.5 and 7.5% at pH 7.0)
Metals and ions: Ca2+ (absolute requirement for both isoenzymes. Maximal activity with phosphatidylinositol at pH 5.5: 1 mM. Maximal activity with phosphatidylinositol 4,5-diphosphate at pH 7.0: 0.1 mM)
Activators (+): albumin (maximal activation of hydrolysis of phosphatidylinositol 4,5-diphosphate at 0.0125 mg/ml); cytochrome c (maximal activation of hydrolysis of phosphatidylinositol 4,5-diphosphate at 0.0125 mg/ml); histone (maximal activation of hydrolysis of phosphatidylinositol 4,5-diphosphate at 0.0125 mg/ml); rat brain protein kinase C phosphorylates phosphoinositidase gamma but not phosphoinositidase beta1. Incubation with the kinase increases the activity of both enzymes however, possibly by phosphorylation of another protein in the preparations
KM: 0.012 mM for phosphatidylinositol (isoenzyme PLC-gamma); 0.031 mM for phosphatidylinositol (isoenzyme PLC-gamma); 0.035 mM for phosphatidylinositol (isoenzyme PLC-beta1); 0.058 mM for phosphatidylinositol 4,5-bisphosphate (isoenzyme PLC-beta1)
Specific activity: 3.1 µmol/min/mg (isoenzyme PLC-gamma); 11.4 µmol/min/mg (isoenzyme PLC-beta1)
Source tissue: brain
Post-translational modification: side-chain modification (rat brain protein kinase C phosphorylates phosphoinositidase gamma but not phosphoinositidase beta1)
pH optimum: 5-5.5 (hydrolysis of phosphatidylinositol, isoenzyme PLC-beta-1 and PLC-gamma, in presence of 1 mM CaCl2); 6.5-7 (hydrolysis of phosphatidylinositol, isoenzyme PLC-beta1 in presence of 0.6 mg/ml sodium deoxycholate, isoenzyme PLC-gamma in presence of 0.4 mg/ml sodium deoxycholate); 7.5 (hydrolysis of phosphatidylinositol 4,5-diphosphate, in presence of 0.1 mM CaCl2)

Carter, H.R.; Smith, A.D. A comparison of properties of species of phospholipase C isolated from porcine lymphocytes (1986), Biochem. Soc. Trans., 14, 1159-1160.
Organisms: Sus scrofa
Substrates and products: phosphatidylinositol + H2O -> ?; phosphatidylinositol 4,5-bisphosphate + H2O -> D-myo-inositol 1,4,5-trisphosphate + diacylglycerol
Metals and ions: Ca2+ (maximal activity at 1 mM)
Source tissue: lymphocyte (mesenteric lymph node)

Sawaki, K.; Hiramatsu, Y.; Baum, B.J.; Ambudkar, I.S. Involvement of GalphaQ/11 in m3-muscarinic receptor stimulation of phosphotidylinositol 4,5-bisphosphate-specific phospholipase C in rat parotid gland membranes (1993), Arch. Biochem. Biophys., 305, 546-550.
Organisms: Rattus norvegicus
Natural substrates and products: the activation of the enzyme by m3-mascarinic acid receptor stimulation is mediated via alpha-subunit of the Gq/11 family of G-proteins
Substrates and products: phosphatidylinositol 4,5-bisphosphate + H2O -> D-myo-inositol 1,4,5-trisphosphate + diacylglycerol
Localisation: membrane (rat parotid gland membranes)
Source tissue: parotid gland

Smreka, A.V.; Sternweis, P.C. Regulation of purified subtypes of phosphatidylinositol-specific phospholipase C beta by G protein alpha and betagamma subunits (1993), J. Biol. Chem., 268, 9667-9674.
Organisms: Rattus norvegicus
Natural substrates and products: regulation of purified subtypes of phosphatidylinositol-specific phospholipase C beta by G protein alpha and betagamma subunits is dependent of enzyme subtype and concentration of Mg2+
Substrates and products: phosphatidylinositol 4,5-bisphosphate + H2O -> D-myo-inositol 1,4,5-trisphosphate + diacylglycerol
Localisation: cytosol (enzyme subtype beta2); membrane (enzyme subtype beta1 and beta3)
Source tissue: brain
Purification: enzyme form beta3; enzyme subtype beta1 and beta 3 from brain, enzyme subtype beta2 from HL60 cells

Griendling, K.K.; Taubman, M.B.; Akers, M.; Mendlowitz, M.; Alexander, R.W. Characterization of phosphatidylinositol-specific phospholipase C from cultured vascular smooth muscle cells (1991), J. Biol. Chem., 266, 15498-15504.
Organisms: Rattus norvegicus
Natural substrates and products: PLC activity in vascular smooth muscle cells can be divided into two types based on their calcium and pH requirements, substrate preferences, and molecular weights; several different assay conditions for both phosphatidylinositol and phosphatidylinositol 4,5-bisphosphate are tested on samples of crude supernatant for their ability to support PLC activity; the injection fraction shows no activity against phosphatidylcholine
Substrates and products: phosphatidylinositol + H2O -> ? (low molecular weight PLC hydrolyzes both phosphatidylinositol and phosphatidylinositol 4,5-bisphosphate, high molecular PLC shows much greater activity against phosphatidylinositol than phosphatidylinositol 4,5-bisphosphate); phosphatidylinositol 4,5-bisphosphate + H2O -> ? (enzyme activities for phosphatidylinositol 4,5-bisphosphate are strongly dependent on the relative levels of calcium and pH in the assay buffer)
Metals and ions: Ca2+ (PLC requires calcium for full activation); NaCl (inhibits phosphatidylinositol hydrolysis of low molecular weight PLC. Conversely, PIP2 hydrolysis is stimulated by increasing concentrations of NaCl)
Inhibitors (-): NaCl (inhibits phosphatidylinositol hydrolysis of low molecular weight PLC. Conversely, PIP2 hydrolysis is stimulated by increasing concentrations of NaCl)
Specific activity: PLC activity in vascular smooth muscle cells can be divided into two type based on their calcium and pH requirements, substrate preferences, and molecular weights; 28.97 µmol/min/mg (phosphatidylinositol as substrate, last purification step); 204.1 µmol/min/mg (phosphatidylinositol 4,5-bisphosphate as substrate, last purification step)
Source tissue: muscle (cultured vascular smooth muscle cell, isolated from rat thoracic aorta)
Molecular weight: 58000 Da (SDS-PAGE, low molecular weight PLC hydrolyzes both phosphatidylinositol and phosphatidylinositol 4,5-bisphosphate has a molecular mass of 58 kDa. Cloning techniques have tentatively identified the low molecular weight peak as PLC-alpha); 66000 Da (low molecular PLC by size exclusion chromatography); 145000 Da (high molecular PLC shows much greater activity against phosphatidylinositol than phosphatidylinositol 4,5-bisphosphate and is active at lower calcium concentrations); 157000 Da (high molecular PLC by size exclusion chromatography)
pH optimum: 5 (high molecular PLC (157 kDa), phosphatidylinositol as substrate); 6 (at the higher calcium concentration the pH optimum for phosphatidylinositol 4,5-bisphosphate hydrolysis is 6.0)
pH range: 5.5-7
Storage: Partially purified PLC can be stored in buffer C at -80°C for several months without appreciable loss of activity. However, repeated freezing and thawing has a deleterious effect on enzyme activity. More purified PLC (Mono Q and size exclusion fractions) can be stored at 4°C for 5-7 days with a gradual loss of activity
Purification: partially purified, DEAE-cellulose and heparin-Sepharose chromatographies followed by Mono Q and size exclusion HPLC
Names used: phosphatidylinositol-specific phospholipase C; PLC

Ginger, R.S.; Parker, P.J. Expression, purification and characterisation of a functional phosphatidylinositol-specific phospholipase C-delta1 protein in Escherichia coli (1992), Eur. J. Biochem., 210, 155-160.
Organisms: Homo sapiens
Substrates and products: phosphatidylinositol + H2O -> ? (7% of the activity with phosphatidylinositol 4,5-diphosphate); phosphatidylinositol 4,5-bisphosphate + H2O -> D-myo-inositol 1,4,5-trisphosphate + diacylglycerol; phosphatidylinositol 4-phosphate -> ? (20% of the activity with phosphatidylinositol 4,5-diphosphate)
Metals and ions: Ca2+ (significant hydrolysis of phosphatidylinositol only above 0.1 mM)
Activators (+): phosphatidylethanolamine (stimulation in presence of 1 mM Ca2+); phosphatidylserine (stimulation in presence of 1 mM Ca2+)
Inhibitors (-): phosphatidylethanolamine (25% inhibition, in presence of 0.001 mM Ca2+); phosphatidylserine (50% inhibition, in presence of 0.001 mM Ca2+)
Ki: 0.001 mM for phosphatidylserine
KM: 0.031 mM for phosphatidylinositol 4,5-bisphosphate; 0.031 mM for phosphatidylinositol 4-phosphate; 0.143 mM for phosphatidylinositol
Specific activity: 200 µmol/min/mg
pH optimum: 7-7.5 (pH 7.0: about 30% of maximal activity, pH 7.5: about 75% of maximal activity, hydrolysis of phosphatidylinositol 4,5-diphosphate)
Cloning: expression in Escherichia coli

Carozzi, A.J.; Kriz, R.W.; Webster, C.; Parker, P.J. Identification, purification and characterization of a novel phosphatidylinositol-specific phospholipase C, a third member of the beta subfamily (1992), Eur. J. Biochem., 210, 521-529.
Organisms: Homo sapiens
Substrates and products: phosphatidylinositol 4,5-bisphosphate + H2O -> D-myo-inositol 1,4,5-trisphosphate + diacylglycerol
Metals and ions: Ca2+ (required)
Specific activity: 136 µmol/min/mg (hydrolysis of phosphatidylinositol 4,5-bisphosphate); 136 µmol/min/mg (HeLa S3 cells)
Localisation: membrane (associated with)
Source tissue: HeLa-S3 cell; WI-38 cell
Molecular weight: 158500 Da (gel filtration)

Flick, J.S.; Thorner, J. Genetic and biochemical characterization of a phosphatidylinositol-specific phospholipase C in Saccharomyces cerevisiae (1993), Mol. Cell. Biol., 13, 5861-5876.
Organisms: Saccharomyces cerevisiae
Natural substrates and products: phosphatidylinositol 4,5-bisphosphate + H2O -> D-myo-inositol 1,4,5-trisphosphate + diacylglycerol (the enzyme generates two second messengers: D-myo-inositol 1,4,5-trisphosphate and diacylglycerol)
Substrates and products: phosphatidylinositol + H2O -> ? (Ca2+ required. At 0.1 mM the enzyme hydrolyzes phosphatidylinositol 4,5-diphosphate at faster rate than phosphatidylinositol, at 0.005 mM Ca2+ it hydrolyzes phosphatidylinositol 4,5-diphosphate exclusively); phosphatidylinositol 4,5-bisphosphate + H2O -> D-myo-inositol 1,4,5-trisphosphate + diacylglycerol (product: Ca2+ required. At 0.1 mM the enzyme hydrolyzes phosphatidylinositol 4,5-diphosphate at faster rate than phosphatidylinositol, at 0.005 mM Ca2+ it hydrolyzes phosphatidylinositol 4,5-diphosphate exclusively)
Metals and ions: Ca2+ (Ca2+ required. At 0.1 mM the enzyme hydrolyzes phosphatidylinositol 4,5-diphosphate at faster rate than phosphatidylinositol, at 0.005 mM Ca2+ it hydrolyzes phosphatidylinositol 4,5-diphosphate exclusively)
Variants: cells carrying either of two different deletion-insertion mutations, plcIDELTA1::HIS3 and plcDELTA2::LEU2, are viable but display several distinctive phenotypes, including temperature-sensitive growth, inviable above 35°C, osmotic sensitivity and defects in utilization of galactose, raffinose and glycerol at permissive temperatures, 23°C to 30°C
Subunits: x * 100600, calculation from nucleotide sequence
Molecular weight: 100600 Da (x * 100600, calculation from nucleotide sequence)